EC 3.4.11.6: aminopeptidase B (BRENDA) (part 3 of 6)
Reaction: release of N-terminal Arg and Lys from oligopeptides when P1' is not Pro. Also acts on arylamides of Arg and Lys

Inhibitors (-) (continued):
- [(2Z)-4-oxo-3-[2-[4-oxo-6-(trifluoromethyl)-1,2,3-benzotriazin-3(4H)-yl]ethyl]-1,3-thiazolidin-2-ylidene]cyanamide (55.6% inhibition at 0.01 mM); Homo sapiens [Zhang 2017]
- [(2Z)-4-oxo-3-[4-[4-oxo-6-(trifluoromethyl)-1,2,3-benzotriazin-3(4H)-yl]butyl]-1,3-thiazolidin-2-ylidene]cyanamide (41.6% inhibition at 0.01 mM); Homo sapiens [Zhang 2017]
- [(2Z)-4-oxo-3-[5-[4-oxo-6-(trifluoromethyl)-1,2,3-benzotriazin-3(4H)-yl]pentyl]-1,3-thiazolidin-2-ylidene]cyanamide (50.1% inhibition at 0.01 mM); Homo sapiens [Zhang 2017]
- [(2Z)-4-oxo-3-[6-[4-oxo-6-(trifluoromethyl)-1,2,3-benzotriazin-3(4H)-yl]hexyl]-1,3-thiazolidin-2-ylidene]cyanamide (60.1% inhibition at 0.01 mM); Homo sapiens [Zhang 2017]
- [(2Z)-4-oxo-3-[[4-oxo-6-(trifluoromethyl)-1,2,3-benzotriazin-3(4H)-yl]methyl]-1,3-thiazolidin-2-ylidene]cyanamide (15.8% inhibition at 0.01 mM); Homo sapiens [Zhang 2017]
- abexinostat; Homo sapiens [Lu 2017]
- Acetate buffer; Rattus norvegicus [Hopsu 1966b]
- actinonin; Rattus norvegicus [Hui 2006]
- actinonin (40% inhibition at 0.0003 mM, independent on TGF-beta1 activation); Rattus norvegicus [Petrov 2004]
- Ag+ (complete inhibition at 0.1 mM); Capnocytophaga granulosa [Ohishi 2005]
- amastatin; Homo sapiens, Rattus norvegicus [Tanioka 2003, Foulon 2004]
- amastatin (1 mM, 11% inhibition); Streptococcus gordonii [Goldstein 2002]
- amastatin (50-70% inhibition at 0.0003 mM, dependent on TGF-beta1 activation); Rattus norvegicus [Petrov 2004]
- amino acids; Homo sapiens, Sus scrofa, Mus musculus [Toldra 1996, Herranz 1991, Flores 1998]
- antipain; Pisum sativum [Cook 1997]
- Aprotinin (34% residual activity at 0.25 mg/ml); Rattus norvegicus [Hui 2006]
- apstatin (0.1 mM, 50% inhibition); Streptococcus gordonii [Goldstein 2002]
- Arg (competitive); Sus scrofa [Kawata 1980b]
- Arg (noncompetitive); Homo sapiens [Lauffart 1988b]
- arginine derivatives (with carboxyl or alpha-amino group blocked); Sus scrofa [Kawata 1980b]
- arphamemine B; Rattus norvegicus [Hui 2006]
- arphamenine A; Homo sapiens, Rattus norvegicus [Ishiura 1987, Cadel 1995, Nagata 1991, Foulon 2004, Cadel 2004, Ogawa 2014, Cadel 2015, Ohnishi 2015]
- arphamenine A (aminopeptidase B-specific inhibitor); Rattus norvegicus [Petrov 2004]
- arphamenine A (complete inhibition at 0.1 mM); Bos taurus, Rattus norvegicus [Hwang 2007]
- arphamenine A (the native enzyme is completely inhibited at 0.001 mM, the recombinant enzyme is completely inhibited at 0.001 mM); Rattus norvegicus [Pham 2007]
- Arphamenine B; Homo sapiens, Rattus norvegicus [Ishiura 1987, Cadel 1995, Belbacene 1993, Nagata 1991, Foulon 2004, Cadel 2004, Ogawa 2014, Cadel 2015, Ohnishi 2015]
- Arphamenine B (aminopeptidase B-specific inhibitor); Rattus norvegicus [Piesse 2004]
- Arphamenine B (the native enzyme is completely inhibited at 0.001 mM, the recombinant enzyme is completely inhibited at 0.001 mM); Rattus norvegicus [Pham 2007]
- belinostat; Homo sapiens [Lu 2017]
- bestatin; Aspergillus parasiticus, Homo sapiens, Sus scrofa, Rattus norvegicus, Ustilago maydis [Sharma 1989, Mantle 1984, Kawata 1980b, Cadel 1995, Yamada 1994, Belbacene 1993, Nagata 1991, Tanioka 2003, Saitoh 2006, Mercado-Flores 2004, Foulon 2004, Cadel 2004, Banegas 2006, Ogawa 2014, Ohnishi 2015, Zhang 2017]
- bestatin (1 mM, 32% inhibition); Streptococcus gordonii [Goldstein 2002]
- bestatin (84.8% inhibition at 0.3 mM); Vittaforma corneae [Millership 2002]
- bestatin (analogues); Homo sapiens [Lauffart 1988a]
- bestatin (complete inhibition at 0.1 mM); Bos taurus, Rattus norvegicus [Hwang 2007]
- bestatin (highly sensitive to bestatin); Rattus norvegicus [Hui 2006]
- bestatin (orally applicated inhibits the melanoma cell-induced angiogenesis in mice air sacs); Rattus norvegicus [Piesse 2004]
- bestatin (strong inhibition); Rattus norvegicus [Petrov 2004]
- bestatin (the native enzyme is completely inhibited at 0.05 mM, the recombinant enzyme is completely inhibited at 0.1 mM); Rattus norvegicus [Pham 2007]
- bestatin stereoisomers; Rattus norvegicus [Suda 1976]
- beta-mercaptoethanol (20% inhibition at 10 mM); Rattus norvegicus [Hwang 2007]
- beta-mercaptoethanol (4% inhibition at 10 mM); Bos taurus [Hwang 2007]
- bipyridine; Rattus norvegicus [Hirose 2006]
- Borate; Rattus norvegicus [Hopsu 1966b]
- Borax-pyruvic acid buffer; Rattus norvegicus [Hopsu 1966b]
- Ca2+ (0.1 mM CaCl2, 19% inhibition); Latilactobacillus sakei [Sanz 2002]
- Ca2+ (16% inhibition at 1 mM, 24% inhibition at 10 mM); Colwellia psychrerythraea [Huston 2004]
- Ca2+ (19% inhibition at 1 mM); Rattus norvegicus [Hui 2006]
- Ca2+ (slight inhibition at 1 mM); Ustilago maydis [Mercado-Flores 2004]
- Cd2+; Mus musculus, Streptococcus mitis, Sus scrofa, Homo sapiens, Capra aegagrus [Schmidt 1988, Hiraoka 1983, Kawata 1980a, Yamada 1994, Nagata 1991, Bogra 2009b]
- Cd2+ (complete inhibition at 1 mM); Rattus norvegicus [Hui 2006]
- Cd2+ (inhibits Cd2+-saturated enzyme, inhibits the Ni2+-saturated enzyme); Escherichia coli [Suzuki 2001]
- cementoin; Pseudomonas aeruginosa [Bellemare 2008]
- citric acid-sodium citrate buffer; Rattus norvegicus [Hopsu 1966b]
- Co2+; Streptococcus mitis, Sus scrofa [Hiraoka 1983, Kawata 1980a]
- Co2+ (0.1 mM CoCl2, 23% inhibition); Latilactobacillus sakei [Sanz 2002]
- Co2+ (45% inhibition at 1 mM); Rattus norvegicus [Hwang 2007]
- Co2+ (62% inhibition at 1 mM); Bos taurus [Hwang 2007]
- Co2+ (76% inhibition at 1 mM); Rattus norvegicus [Hui 2006]
- Co2+ (inhibits Cd2+-saturated enzyme, inhibits the Ni2+-saturated enzyme); Escherichia coli [Suzuki 2001]
- Co2+ (strong inhibition at 1 mM); Ustilago maydis [Mercado-Flores 2004]
- Cu2+; Mus musculus, Streptococcus mitis, Sus scrofa, Homo sapiens, Streptococcus sanguinis [Schmidt 1988, Hiraoka 1983, Kawata 1980a, Yamada 1994, Nagata 1991, Floderus 1990]
- Cu2+ (0.1 mM CuCl2, complete inhibition); Latilactobacillus sakei [Sanz 2002]
- Cu2+ (84% inhibition at 0.1 mM); Capnocytophaga granulosa [Ohishi 2005]
- Cu2+ (complete inhibition at 1 mM); Ustilago maydis, Rattus norvegicus [Mercado-Flores 2004, Hui 2006]
- CUDC-101; Homo sapiens [Lu 2017]
- curcumin (non-competitive inhibitor); Rattus norvegicus [Cadel 2019]
- Cyclopeptide OF49-II (from Penicillium regulosum, total synthesis); Mus musculus [Schmidt 1988]
- cysteine (15% inhibition at 1 mM); Rattus norvegicus [Hwang 2007]
- cysteine (21% inhibition at 1 mM); Bos taurus [Hwang 2007]
- cysteine (enzyme II); Streptococcus mitis [Hiraoka 1983]
- D,L-Homolysine; Sus scrofa [Kawata 1980b]
- D-Arg; Sus scrofa [Kawata 1980b]
- D-penicillamine; Mus musculus [Herranz 1991]
- DFP (5 mM, 25% inhibition. 10 mM, 44% inhibition); Streptococcus gordonii [Goldstein 2002]
- dithiothreitol; Rattus norvegicus [Cadel 1995]
- dithiothreitol (33% inhibition at 10 mM); Bos taurus [Hwang 2007]
- dithiothreitol (54% inhibition at 10 mM); Rattus norvegicus [Hwang 2007]
- DMSO; Capra aegagrus [Bogra 2009b]
- DTT; Rattus norvegicus [Foulon 2004, Cadel 2004]
- DTT (1 mM, complete inhibition of enzyme activity); Capra aegagrus [Bogra 2009b]
- DTT (25% inhibition at 1 mM, complete inhibition at 10 mM); Colwellia psychrerythraea [Huston 2004]
- DTT (9% inhibition at 1 mM); Toxoplasma gondii [Berthonneau 2000]
- DX600 (only blocks human ACE2 activity but not mouse); Homo sapiens [Ye 2012]
- E-64 (99% residual activity at 0.1 mM); Rattus norvegicus [Hui 2006]
- E64 (12% inhibition at 0.01 mM); Rattus norvegicus [Hwang 2007]
- E64 (48% inhibition at 0.01 mM); Bos taurus [Hwang 2007]
- EDTA; Homo sapiens, Rattus norvegicus, Sus scrofa, Ustilago maydis, Pseudomonas aeruginosa [Mantle 1984, Soederling 1983a, Kawata 1980a, McDonald 1986, Cadel 1995, Mercado-Flores 2004, Foulon 2004, Cadel 2004, Bellemare 2008, Hirose 2006]
- EDTA (1 mM, 42.33% enzyme inhibition); Capra aegagrus [Bogra 2009b]
- EDTA (12% inhibition at 1 mM); Bos taurus [Hwang 2007]
- EDTA (54% inhibition at 1 mM); Rattus norvegicus [Hwang 2007]
- EDTA (61% residual activity at 1 mM); Rattus norvegicus [Hui 2006]
- EDTA (90% inhibition at 1 mM); Toxoplasma gondii [Berthonneau 2000]
- EDTA (complete inhibition at 1-10 mM); Colwellia psychrerythraea [Huston 2004]
- EDTA (complete loss of activity after dialysis with EDTA); Escherichia coli [Suzuki 2001]
- EDTA (the native enzyme is inhibited by 95% at 10 mM, the recombinant enzyme is inhibited by 71% at 10 mM); Rattus norvegicus [Pham 2007]
- EGTA; Rattus norvegicus [Cadel 1995, Foulon 2004, Cadel 2004]
- EGTA (complete inhibition at 1 mM); Rattus norvegicus [Hui 2006]
- elafin; Pseudomonas aeruginosa [Bellemare 2008]
- entinostat; Homo sapiens [Lu 2017]
- ethanol; Capra aegagrus [Bogra 2009b]
- ethyliodoacetate; Rattus norvegicus [Hopsu 1966b]
- Fe2+; Sus scrofa, Capra aegagrus [Kawata 1980a, Bogra 2009b]
- Fe2+ (inhibits the Ni2+-saturated enzyme); Escherichia coli [Suzuki 2001]
- givinostat; Homo sapiens [Lu 2017]
- Glu-pyrrolidide (0.1 mM, 98% inhibition); Streptococcus gordonii [Goldstein 2002]
- glutathione (high concentration); Rattus norvegicus [Hopsu 1966b]
- Gly-Gly (5 mM, 8% inhibition); Streptococcus gordonii [Goldstein 2002]
- Hg2+; Mus musculus, Streptococcus mitis, Sus scrofa, Homo sapiens, Streptococcus sanguinis, Capra aegagrus [Schmidt 1988, Hiraoka 1983, Kawata 1980a, Nagata 1991, Floderus 1990, Bogra 2009b]
- Hg2+ (0.1 mM HgCl2, complete inhibition); Latilactobacillus sakei [Sanz 2002]
- Hg2+ (complete inhibition at 0.1 mM); Capnocytophaga granulosa [Ohishi 2005]
- Hg2+ (complete inhibition at 1 mM); Ustilago maydis, Rattus norvegicus [Mercado-Flores 2004, Hui 2006]
- HgCl2 (complete inhibition at 1 mM); Toxoplasma gondii [Berthonneau 2000]
- iodoacetamide (16% inhibition at 1 mM); Toxoplasma gondii [Berthonneau 2000]
- iodoacetamide (5 mM, 9% inhibition); Streptococcus gordonii [Goldstein 2002]
- iodoacetate (0.1 mM, complete inactivation); Latilactobacillus sakei [Sanz 2002]
- iodobenzoate; Rattus norvegicus [Hopsu 1966b]
- JNJ-26481585; Homo sapiens [Lu 2017]
- kallidin (human peptide hormone, 10 microM, Arg 4-methylcoumarin 7-amide hydrolysis: 73.7% (wild-type enzyme)); Homo sapiens [Ogawa 2014]
- L-1-tosylamido-2-phenylethylchloromethylketone; Sus scrofa [Kawata 1980a]
- L-Arg (5 mM, 70% inhibition); Streptococcus gordonii [Goldstein 2002]
- L-Arg-2-naphthylamide (competitive inhibition of hydrolysis of L-Ala-2-naphthylamide, no inhibition vice versa); Rattus norvegicus [Petrov 2004]
- L-Lys (5 mM, 28% inhibition); Streptococcus gordonii [Goldstein 2002]
- L-lysinethiol; Rattus norvegicus [Ocain 1987]
- L-Penicillamine; Mus musculus [Herranz 1991]
- Leucine hydroxamate; Rattus norvegicus [Hui 2006]
- leucinthiol; Rattus norvegicus [Hui 2006]
- leuhistin (40% inhibition at 0.0003 mM, independent on TGF-beta1 activation); Rattus norvegicus [Petrov 2004]
- leupeptin; Ustilago maydis [Mercado-Flores 2004]
- leupeptin (5% inhibition at 0.01 mM); Toxoplasma gondii [Berthonneau 2000]
- Lys (competitive); Sus scrofa [Kawata 1980b]
- Lys (noncompetitive); Homo sapiens [Lauffart 1988b]
- mangiferin (mixed non-competitive inhibitor); Rattus norvegicus [Cadel 2019]
- methyl bestatin; Homo sapiens [Saitoh 2006]
- Mg2+ (slight inhibition at 1 mM); Ustilago maydis [Mercado-Flores 2004]
- MgCl2 (0.1 mM MgCl2, 22% inhibition); Latilactobacillus sakei [Sanz 2002]
- MLN-4760 (MLN-4760 inhibits both human and mouse ACE2); Homo sapiens, Mus musculus [Ye 2012]
- Mn2+ (82% inhibition at 1 mM); Rattus norvegicus [Hui 2006]
- Mn2+ (complete inhibition at 10 mM); Colwellia psychrerythraea [Huston 2004]
- Mn2+ (strong inhibition at 1 mM); Ustilago maydis [Mercado-Flores 2004]
- mocetinostat; Homo sapiens [Lu 2017]
- N-(6-(2-aminophenylamino)-6-oxyhexyl)-4-methylbenzamide; Homo sapiens [Lu 2017]
- N-[(2S,3R)-3-amino-2-hydroxy-5-methylhexanoyl]-L-valyl-L-valyl-L-aspartic acid; Rattus norvegicus [Cadel 1995]
- N-[1-(R,S)-carboxy-3-phenyl propyl] Ala-Ala-Phe-p-aminobenzoate; Rattus norvegicus [Cadel 1995]
- N-alpha-p-Tosyl-L-lysine; Sus scrofa [Kawata 1980a]
- N-alpha-p-tosyl-L-lysine-chloromethyl ketone (specific and irreversible inhibitor); Pseudomonas aeruginosa [Bellemare 2008]
- N-ethylmaleimide; Rattus norvegicus [Cadel 1995]
- N-ethylmaleimide (21% inhibition at 0.1 mM); Rattus norvegicus [Hwang 2007]
- N-ethylmaleimide (44% inhibition at 0.1 mM); Bos taurus [Hwang 2007]
- N-ethylmaleimide (the native enzyme is inhibited by 45% at 1 mM, the recombinant enzyme is inhibited by 71% at 1 mM); Rattus norvegicus [Pham 2007]
- Na+ (NaCl (0.1-100 mM) has an opposite effect on the EGTA-treated KAP apo-enzyme, it inhibits 13% at 0.1 mM and 100% at 100 mM); Rattus norvegicus [Hui 2006]
- NaI; Sus scrofa, Rattus norvegicus [Kawata 1980a, Cadel 1995]
- NEM (13% inhibition at 1 mM); Toxoplasma gondii [Berthonneau 2000]
- Ni2+; Sus scrofa, Streptococcus sanguinis, Capra aegagrus [Kawata 1980a, Floderus 1990, Bogra 2009b]
- Ni2+ (63% inhibition at 1 mM); Rattus norvegicus [Hwang 2007]
- Ni2+ (75% inhibition at 1 mM); Bos taurus [Hwang 2007]
- Ni2+ (complete inhibition at 1 mM); Rattus norvegicus [Hui 2006]
- Ni2+ (inhibits Cd2+-saturated enzyme); Escherichia coli [Suzuki 2001]
- Ni2+ (strong inhibition at 1 mM); Ustilago maydis [Mercado-Flores 2004]
- nitrobestatin (92.3% inhibition at 0.133 mM); Vittaforma corneae [Millership 2002]
- o-phenanthroline (the native enzyme is inhibited by 76% at 0.5 mM, the recombinant enzyme is inhibited by 80% at 0.5 mM); Rattus norvegicus [Pham 2007]
- p-aminophenylmercuric acetate (1 mM, 41.27% enzyme inhibition); Capra aegagrus [Bogra 2009b]
- p-chloromercuribenzene sulfonic acid; Rattus norvegicus [Cadel 1995]
- p-chloromercuribenzoate; Homo sapiens, Streptococcus mitis, Rattus norvegicus, Sus scrofa, Streptococcus sanguinis [Ishiura 1987, Hiraoka 1983, Soederling 1983a, Kawata 1980a, Knuuttila 1978, Maekinen 1971, Maekinen 1967a, Hopsu 1966b, Cadel 1995, Yamada 1994, Nagata 1991, Floderus 1990]
- p-hydroxymercuriphenyl sulfonic acid (1 mM, 72.22% enzyme inhibition); Capra aegagrus [Bogra 2009b]
- p-Hydroxymercuriphenylsulfonic acid; Homo sapiens [Mantle 1984]
- panobinostat; Homo sapiens [Lu 2017]
- Pb2+; Mus musculus, Streptococcus mitis, Sus scrofa, Homo sapiens, Rattus norvegicus [Schmidt 1988, Hiraoka 1983, Kawata 1980a, McDonald 1986]
- Pb2+ (84% inhibition at 1 mM); Rattus norvegicus [Hui 2006]
- PCMB (2 mM, complete inactivation); Streptococcus gordonii [Goldstein 2002]
- pefabloc; Ustilago maydis [Mercado-Flores 2004]
- pefabloc (5 mM, 60% inhibition. 10 mM 69% inhibition); Streptococcus gordonii [Goldstein 2002]
- pepstatin (5% inhibition at 0.01 mM); Toxoplasma gondii [Berthonneau 2000]
- pepstatin (93% residual activity at 0.1 mM); Rattus norvegicus [Hui 2006]
- Phe (noncompetitive); Homo sapiens [Lauffart 1988b]
- Phenylmethanesulfonylfluoride (1% inhibition at 0.1 mM); Rattus norvegicus [Hwang 2007]
- Phenylmethanesulfonylfluoride (10% inhibition at 0.1 mM); Bos taurus [Hwang 2007]
- Phenylmethanesulfonylfluoride (45% residual activity at 0.5 mM); Rattus norvegicus [Hui 2006]
- phosphate; Rattus norvegicus [Hopsu 1966b]
- PMSF; Ustilago maydis [Mercado-Flores 2004]
- PMSF (14% inhibition at 1 mM); Toxoplasma gondii [Berthonneau 2000]
- Porphyrindine; Rattus norvegicus [Hopsu 1966b]
- pracinostat; Homo sapiens [Lu 2017]
- pre-elafin; Pseudomonas aeruginosa [Bellemare 2008]
- puromycin; Aspergillus parasiticus [Sharma 1989]
- puromycin (1% inhibition at 0.1 mM); Rattus norvegicus [Hwang 2007]
- puromycin (10% inhibition at 0.1 mM); Bos taurus [Hwang 2007]
- puromycin (weak); Homo sapiens [Tanioka 2003]
- resminostat; Homo sapiens [Lu 2017]
- rocilinostat; Homo sapiens [Lu 2017]
- scriptaid; Homo sapiens [Lu 2017]
- SDS; Streptococcus sanguinis [Floderus 1990]
- SDS (5%, 96% inhibition); Streptococcus gordonii [Goldstein 2002]
- suberanilohydroxamic acid (enzyme binding structure, overview); Homo sapiens [Lu 2017]
- Substance P (human peptide hormone, 100 microM, Arg 4-methylcoumarin 7-amide hydrolysis: 63.8% (wild-type enzyme); human peptide hormone, 10 microM, Arg 4-methylcoumarin 7-amide hydrolysis: 78% (wild-type enzyme)); Homo sapiens [Ogawa 2014]
- tert-butyl bestatin (i.e. BE17, the BE15 derivative has a dual inhibitory effect of invasion and motility on tumor and endothelial cells); Homo sapiens [Saitoh 2006]
- thioglycolic acid; Rattus norvegicus [Hopsu 1966b]
- trichostatin A; Homo sapiens [Lu 2017]
- tubacin; Homo sapiens [Lu 2017]
- Urea; Streptococcus sanguinis [Floderus 1990]
- Urea (2 M, 18% inhibition); Streptococcus gordonii [Goldstein 2002]
- Valproate; Homo sapiens [Lu 2017]
- Zn2+; Homo sapiens, Rattus norvegicus, Sus scrofa [Soederling 1983a, Kawata 1980a, Yamada 1994, Belbacene 1993]
- Zn2+ (0.1 mM ZnCl2, 82% inhibition); Latilactobacillus sakei [Sanz 2002]
- Zn2+ (80% inhibition at 1 mM); Rattus norvegicus [Hui 2006]
- Zn2+ (99% inhibition at 0.1 mM); Rattus norvegicus [Hwang 2007]
- Zn2+ (Zn2+ inhibits AP-B reversibly at micromolar concentrations (0.005-0.05 mM), AP-B with 0.25 Zn2+ becomes susceptible to degradation by trypsin suggesting that Zn2+ alters enzyme conformation, complete inhibition occurs at 0.050-0.080 mM); Rattus norvegicus [Hwang 2008]
- Zn2+ (at 0.5 mM); Pisum sativum [Cook 1997]
- Zn2+ (complete inhibition at 0.1 mM); Bos taurus [Hwang 2007]
- Zn2+ (complete inhibition at 0.1-10 mM); Colwellia psychrerythraea [Huston 2004]
- Zn2+ (complete inhibition at 1 mM); Ustilago maydis [Mercado-Flores 2004]
- Zn2+ (inhibits Cd2+-saturated enzyme, inhibits the Ni2+-saturated enzyme); Escherichia coli [Suzuki 2001]
- ZnCl2; Homo sapiens [Ogawa 2014]
- ZnCl2 (96% inhibition at 1 mM); Toxoplasma gondii [Berthonneau 2000]

Ki:
- 0.0000076 mM for arphamenine A (pH 7.4, 37°C, mutant Y229H); Rattus norvegicus [Cadel 2015]
- 0.0000085 mM for arphamenine A (pH 7.4, 37°C, wild-type); Rattus norvegicus [Cadel 2015]
- 0.0000085 mM for Arphamenine B (pH 7.4, 37°C, mutant Y229H); Rattus norvegicus [Cadel 2015]
- 0.0000103 mM for Arphamenine B (pH 7.4, 37°C, wild-type); Rattus norvegicus [Cadel 2015]
- 0.00021 mM for bestatin (at 37°C in Bicine buffer complemented with 0.2 M NaCl); Rattus norvegicus [Hui 2006]
- 0.00054 mM for leucinthiol (at 37°C in Bicine buffer complemented with 0.2 M NaCl); Rattus norvegicus [Hui 2006]
- 0.006 mM for Zn2+ (in 50 mM Tris-HCl, pH 7.5, 150 mM NaCl, at 37°C); Rattus norvegicus [Hwang 2008]
- 0.0125 mM for arphamemine B (at 37°C in Bicine buffer complemented with 0.2 M NaCl); Rattus norvegicus [Hui 2006]
- 0.02 mM for actinonin (at 37°C in Bicine buffer complemented with 0.2 M NaCl); Rattus norvegicus [Hui 2006]
- 0.024 mM for Leucine hydroxamate (at 37°C in Bicine buffer complemented with 0.2 M NaCl); Rattus norvegicus [Hui 2006]
- 0.046 mM for curcumin (at pH 7.4 and 28°C); Rattus norvegicus [Cadel 2019]
- 0.05 mM for 1,10-phenanthroline; Capra aegagrus [Bogra 2009b]
- 0.105 mM for mangiferin (at pH 7.4 and 28°C); Rattus norvegicus [Cadel 2019]

IC50:
- 0.0000007 mM for Arphamenine B (wild type enzyme, at pH 7.4 and 37°C); Homo sapiens [Ohnishi 2015]
- 0.00000072 mM for Arphamenine B (pH 7.4, 37°C, wild-type); Homo sapiens [Ogawa 2014]
- 0.00000155 mM for Arphamenine B (pH 7.4, 37°C, mutant Q169N); Homo sapiens [Ogawa 2014]
- 0.00000316 mM for arphamenine A (pH 7.4, 37°C, mutant Q169N); Homo sapiens [Ogawa 2014]
- 0.00000349 mM for bestatin (pH 7.4, 37°C, wild-type); Homo sapiens [Ogawa 2014]
- 0.00000373 mM for arphamenine A (pH 7.4, 37°C, wild-type); Homo sapiens [Ogawa 2014]
- 0.00000382 mM for bestatin (wild type enzyme, at pH 7.4 and 37°C); Homo sapiens [Ohnishi 2015]
- 0.00000391 mM for ZnCl2 (pH 7.4, 37°C, wild-type); Homo sapiens [Ogawa 2014]
- 0.00000402 mM for arphamenine A (wild type enzyme, at pH 7.4 and 37°C); Homo sapiens [Ohnishi 2015]
- 0.00000592 mM for ZnCl2 (pH 7.4, 37°C, mutant Q169N); Homo sapiens [Ogawa 2014]
- 0.00006 mM for 1,10-phenanthroline (pH 7.4, 37°C, mutant Q169N); Homo sapiens [Ogawa 2014]
- 0.000077 mM for 1,10-phenanthroline (pH 7.4, 37°C, wild-type); Homo sapiens [Ogawa 2014]
- 0.000289 mM for bestatin (pH 7.4, 37°C, mutant Q169N); Homo sapiens [Ogawa 2014]
- 0.0003 mM for 4-(dimethylamino)-N-[7-(hydroxyamino)-7-oxoheptyl]benzamide (pH and temperature not specified in the publication); Homo sapiens [Lu 2017]
- 0.0005 mM for bestatin (pH 7.5, 22°C); Homo sapiens [Zhang 2017]
- 0.00167 mM for suberanilohydroxamic acid (pH and temperature not specified in the publication); Homo sapiens [Lu 2017]
- 0.0044 mM for scriptaid (pH and temperature not specified in the publication); Homo sapiens [Lu 2017]
- 0.01 mM for abexinostat (above, pH and temperature not specified in the publication); Homo sapiens [Lu 2017]
- 0.01 mM for belinostat (above, pH and temperature not specified in the publication); Homo sapiens [Lu 2017]
- 0.01 mM for CUDC-101 (above, pH and temperature not specified in the publication); Homo sapiens [Lu 2017]
- 0.01 mM for entinostat (above, pH and temperature not specified in the publication); Homo sapiens [Lu 2017]
- 0.01 mM for givinostat (above, pH and temperature not specified in the publication); Homo sapiens [Lu 2017]
- 0.01 mM for JNJ-26481585 (above, pH and temperature not specified in the publication); Homo sapiens [Lu 2017]
- 0.01 mM for mocetinostat (above, pH and temperature not specified in the publication); Homo sapiens [Lu 2017]
- 0.01 mM for N-(6-(2-aminophenylamino)-6-oxyhexyl)-4-methylbenzamide (above, pH and temperature not specified in the publication); Homo sapiens [Lu 2017]
- 0.01 mM for panobinostat (above, pH and temperature not specified in the publication); Homo sapiens [Lu 2017]
- 0.01 mM for pracinostat (above, pH and temperature not specified in the publication); Homo sapiens [Lu 2017]
- 0.01 mM for resminostat (above, pH and temperature not specified in the publication); Homo sapiens [Lu 2017]
- 0.01 mM for rocilinostat (above, pH and temperature not specified in the publication); Homo sapiens [Lu 2017]
- 0.01 mM for trichostatin A (above, pH and temperature not specified in the publication); Homo sapiens [Lu 2017]
- 0.01 mM for tubacin (above, pH and temperature not specified in the publication); Homo sapiens [Lu 2017]
- 0.01 mM for Valproate (above, pH and temperature not specified in the publication); Homo sapiens [Lu 2017]
- 1.3 mM for [(2Z)-3-[6-(7-chloro-4-oxo-1,2,3-benzotriazin-3(4H)-yl)hexyl]-4-oxo-1,3-thiazolidin-2-ylidene]cyanamide (pH 7.5, 22°C); Homo sapiens [Zhang 2017]
- 1.71 mM for [(2Z)-3-[5-(7-bromo-4-oxo-1,2,3-benzotriazin-3(4H)-yl)pentyl]-4-oxo-1,3-thiazolidin-2-ylidene]cyanamide (pH 7.5, 22°C); Homo sapiens [Zhang 2017]
- 10.11 mM for [(2Z)-4-oxo-3-[2-[4-oxo-6-(trifluoromethyl)-1,2,3-benzotriazin-3(4H)-yl]ethyl]-1,3-thiazolidin-2-ylidene]cyanamide (pH 7.5, 22°C); Homo sapiens [Zhang 2017]
- 12.09 mM for [(2Z)-3-[5-(6-methyl-4-oxo-1,2,3-benzotriazin-3(4H)-yl)pentyl]-4-oxo-1,3-thiazolidin-2-ylidene]cyanamide (pH 7.5, 22°C); Homo sapiens [Zhang 2017]
- 12.27 mM for [(2Z)-3-[6-(7-fluoro-4-oxo-1,2,3-benzotriazin-3(4H)-yl)hexyl]-4-oxo-1,3-thiazolidin-2-ylidene]cyanamide (pH 7.5, 22°C); Homo sapiens [Zhang 2017]
- 13.53 mM for [(2Z)-3-[6-(7-methoxy-4-oxo-1,2,3-benzotriazin-3(4H)-yl)hexyl]-4-oxo-1,3-thiazolidin-2-ylidene]cyanamide (pH 7.5, 22°C); Homo sapiens [Zhang 2017]
- 14.89 mM for [(2Z)-4-oxo-3-[5-[4-oxo-6-(trifluoromethyl)-1,2,3-benzotriazin-3(4H)-yl]pentyl]-1,3-thiazolidin-2-ylidene]cyanamide (pH 7.5, 22°C); Homo sapiens [Zhang 2017]
- 2.17 mM for [(2Z)-3-[5-(7-chloro-4-oxo-1,2,3-benzotriazin-3(4H)-yl)pentyl]-4-oxo-1,3-thiazolidin-2-ylidene]cyanamide (pH 7.5, 22°C); Homo sapiens [Zhang 2017]
- 3.87 mM for [(2Z)-3-[6-(6-chloro-4-oxo-1,2,3-benzotriazin-3(4H)-yl)hexyl]-4-oxo-1,3-thiazolidin-2-ylidene]cyanamide (pH 7.5, 22°C); Homo sapiens [Zhang 2017]
- 6.82 mM for [(2Z)-3-[6-(7-bromo-4-oxo-1,2,3-benzotriazin-3(4H)-yl)hexyl]-4-oxo-1,3-thiazolidin-2-ylidene]cyanamide (pH 7.5, 22°C); Homo sapiens [Zhang 2017]
- 7.19 mM for [(2Z)-3-[6-(6-methyl-4-oxo-1,2,3-benzotriazin-3(4H)-yl)hexyl]-4-oxo-1,3-thiazolidin-2-ylidene]cyanamide (pH 7.5, 22°C); Homo sapiens [Zhang 2017]
- 7.39 mM for [(2Z)-3-[2-(7-chloro-4-oxo-1,2,3-benzotriazin-3(4H)-yl)ethyl]-4-oxo-1,3-thiazolidin-2-ylidene]cyanamide (pH 7.5, 22°C); Homo sapiens [Zhang 2017]
- 7.7 mM for [(2Z)-4-oxo-3-[6-[4-oxo-6-(trifluoromethyl)-1,2,3-benzotriazin-3(4H)-yl]hexyl]-1,3-thiazolidin-2-ylidene]cyanamide (pH 7.5, 22°C); Homo sapiens [Zhang 2017]
- 7.77 mM for [(2Z)-3-[2-(6-methyl-4-oxo-1,2,3-benzotriazin-3(4H)-yl)ethyl]-4-oxo-1,3-thiazolidin-2-ylidene]cyanamide (pH 7.5, 22°C); Homo sapiens [Zhang 2017]
- 7.9 mM for [(2Z)-3-[2-(7-bromo-4-oxo-1,2,3-benzotriazin-3(4H)-yl)ethyl]-4-oxo-1,3-thiazolidin-2-ylidene]cyanamide (pH 7.5, 22°C); Homo sapiens [Zhang 2017]
- 7.9 mM for [(2Z)-3-[5-(7-fluoro-4-oxo-1,2,3-benzotriazin-3(4H)-yl)pentyl]-4-oxo-1,3-thiazolidin-2-ylidene]cyanamide (pH 7.5, 22°C); Homo sapiens [Zhang 2017]

References:
[Sharma 1989] Sharma, A.; Padwal-Desai, S.R.; Ninjoor, V. Intracellular hydrolases of Aspergillus parasiticus and Aspergillus flavus (1989), Biochem. Biophys. Res. Commun., 159, 464-471.
[Schmidt 1988] Schmidt, U.; Weller, D.; Holder, A.; Lieberknecht, A. Total synthesis of OF4949-III, a natural inhibitor of aminopeptidase B from Ehrlich ascites carcinoma cells (1988), Tetrahedron Lett., 29, 3227-3230.
[Lauffart 1988a] Lauffart, B.; Mantle, D. Rationalization of aminopeptidase activities in human skeletal muscle soluble extract (1988), Biochim. Biophys. Acta, 956, 300-306.
[Lauffart 1988b] Lauffart, B.; McDermott, J.; Jones, P.; Mantle, D. Amino acid inhibition of aminopeptidases purified from human cerebral cortex (1988), Biochem. Soc. Trans., 16, 849-850.
[Ishiura 1987] Ishiura, S.; Yamamoto, T.; Yamamoto, M.; Nojima, M.; Aoyagi, T.; Sugita, H. Human skeletal muscle contains two major aminopeptidases: an anion-activated aminopeptidase B and an aminopeptidase M-like enzyme (1987), J. Biochem., 102, 1023-1031.
[Ocain 1987] Ocain, T.D.; Rich, D.H. L-Lysinethiol: a subnanomolar inhibitor of aminopeptidase B (1987), Biochem. Biophys. Res. Commun., 145, 1038-1042.
[Mantle 1984] Mantle, D.; Lauffart, B.; Pennington, R.J.T. Purification and partial characterization of arginine aminopeptidases from human skeletal muscle (1984), Biochem. Soc. Trans., 12, 826-827.
[Hiraoka 1983] Hiraoka, B.Y.; Fukasawa, K.; Harada, M. Purification and characterization of two novel arginine aminopeptidases from Streptococcus mitis ATCC 9811 (1983), J. Biochem., 94, 1201-1208.
[Soederling 1983a] Soederling, E.; Mäkinen, K.K. Modification of the Cl- -activated arginine aminopeptidases from rat liver and human erythrocytes: a comparative study (1983), Arch. Biochem. Biophys., 220, 11-21.
[Kawata 1980a] Kawata, S.; Takayama, S.; Ninimiya, K.; Makisumi, S. Purification and some properties of porcine liver aminopeptidase B (1980), J. Biochem., 88, 1025-1032.
[Kawata 1980b] Kawata, S.; Takayama, S.; Ninomiya, K.; Makisumi, S. Porcine liver aminopeptidase B. Substrate specificity and inhibition by amino acids (1980), J. Biochem., 88, 1601-1605.
[Knuuttila 1978] Knuuttila, M.; Virtanen, K.; Soederling, E.; Maekinen, K.K. A chloride-activated aminopeptidase in rat inflammatory exudate: properties and evidence of the origin of the enzyme (1978), Biochem. Biophys. Res. Commun., 81, 374-381.
[Suda 1976] Suda, H.; Aoyagi, T.; Takeuchi, T.; Umezawa, H. Inhibition of aminopeptidase B and leucine aminopeptidase by bestatin and its stereoisomer (1976), Arch. Biochem. Biophys., 177, 196-200.
[Maekinen 1971] Maekinen, K.K.; Maekinen, P.L. Evidence on erythrocyte aminopeptidase B (1971), Int. J. Pept. Protein Res., 111, 41-47.
[Maekinen 1967a] Maekinen, K.K.; Hopsu-Havu, V.K. The active centre of aminopeptidase B. I. The effects of various chemical reagents (1967), Enzymologia, 32, 333-346.
[Hopsu 1966b] Hopsu, V.K.; Maekinen, K.K.; Glenner, G.G. Characterization of aminopeptidase B: substrate specificity and affector studies (1966), Arch. Biochem. Biophys., 114, 567-575.
[McDonald 1986] McDonald, J.K.; Barrett, A.J. Soluble arginyl aminopeptidase (1986), Mammalian Proteases, Academic Press, 2, 48-55.
[Cadel 1995] Cadel, S.; Pierotti, A.R.; Foulon, T.; Creminon, C.; Barre, N.; Segretain, D.; Cohen, P. Aminopeptidase B in the rat testes: isolation, functional properties and cellular localization in the seminiferous tubules (1995), Mol. Cell. Endocrinol., 110, 149-160.
[Cook 1997] Cook, M.; Adam, Z. Purification and characterization of an arginyl peptidase from the chloroplast stroma of pea seedlings (1997), Plant Physiol. Biochem., 35, 163-168.
[Toldra 1996] Toldra, F.; Falkous, G.; Flores, M.; Mantle, D. Comparison of aminopeptidase inhibition by amino acids in human and porcine skeletal muscle tissues in vitro (1996), Comp. Biochem. Physiol. B, 115, 445-450.
[Yamada 1994] Yamada, M.; Sukenaga, Y.; Fujii, H.; Abe, F.; Takeuchi, T. Purification and characterization of a ubenimex (Bestatin)-sensitive aminopeptidase B-like enzyme from K562 human chronic myeloid leukemia cells (1994), FEBS Lett., 342, 53-56.
[Belbacene 1993] Belbacene, N.; Mari, B.; Rossi, B.; Auberger, P. Characterization and purification of T lymphocyte aminopeptidase B: a putative marker of T cell activation (1993), Eur. J. Immunol., 23, 1948-1955.
[Nagata 1991] Nagata, Y.; Mizutani, S.; Nomura, S.; Kurauchi, O.; Kasugai, M.; Tomoda, Y. Purification and properties of human placental aminopeptidase B (1991), Enzyme, 45, 165-173.
[Floderus 1990] Floderus, E.; Linder, L.E.; Sund, M.S. Characterization of membrane-associated arginine aminopeptidase in Streptococcus sanguis 903 (1990), Curr. Microbiol., 21, 145-149.
[Herranz 1991] Herranz, R.; Garcia-Lopez, M.T.; Perez, C. Synergistic inhibition of aminopeptidase B by penicillamine or cysteine and metallic salts (1991), Arch. Pharm., 324, 239-241.
[Flores 1998] Flores, M.; Aristoy, M.C.; Toldra, F. Feedback inhibition of porcine muscle alanyl and arginyl aminopeptidases in cured meat products (1998), J. Agric. Food Chem., 46, 4982-4986.
[Sanz 2002] Sanz, Y.; Toldra, F. Purification and characterization of an arginine aminopeptidase from Lactobacillus sakei (2002), Appl. Environ. Microbiol., 68, 1980-1987.
[Suzuki 2001] Suzuki, H.; Kamatani, S.; Kumagai, H. Purification and characterization of aminopeptidase B from Escherichia coli K-12 (2001), Biosci. Biotechnol. Biochem., 65, 1549-1558.
[Goldstein 2002] Goldstein, J.M.; Nelson, D.; Kordula, T.; Mayo, J.A.; Travis, J. Extracellular arginine aminopeptidase from Streptococcus gordonii FSS2 (2002), Infect. Immun., 70, 836-843.
[Tanioka 2003] Tanioka, T.; Hattori, A.; Masuda, S.; Nomura, Y.; Nakayama, H.; Mizutani, S.; Tsujimoto, M. Human leukocyte-derived arginine aminopeptidase. The third member of the oxytocinase subfamily of aminopeptidases (2003), J. Biol. Chem., 278, 32275-32283.
[Huston 2004] Huston, A.L.; Methe, B.; Deming, J.W. Purification, characterization, and sequencing of an extracellular cold-active aminopeptidase produced by marine psychrophile Colwellia psychrerythraea strain 34H (2004), Appl. Environ. Microbiol., 70, 3321-3328.
[Saitoh 2006] Saitoh, Y.; Koizumi, K.; Minami, T.; Sekine, K.; Sakurai, H.; Saiki, I. A derivative of aminopeptidase inhibitor (BE15) has a dual inhibitory effect of invasion and motility on tumor and endothelial cells (2006), Biol. Pharm. Bull., 29, 709-712.
[Petrov 2004] Petrov, V.V.; Fagard, R.H.; Lijnen, P.J. Arginine-aminopeptidase in rat cardiac fibroblastic cells participates in angiotensin peptide turnover (2004), Cardiovasc. Res., 61, 724-735.
[Piesse 2004] Piesse, C.; Cadel, S.; Gouzy-Darmon, C.; Jeanny, J.C.; Carriere, V.; Goidin, D.; Jonet, L.; Gourdji, D.; Cohen, P.; Foulon, T. Expression of aminopeptidase B in the developing and adult rat retina (2004), Exp. Eye Res., 79, 639-648.
[Berthonneau 2000] Berthonneau, J.; Rodier, M.H.; El Moudni, B.; Jacquemin, J.L. Toxoplasma gondii: Purification and characterization of an immunogenic metallopeptidase (2000), Exp. Parasitol., 95, 158-162.
[Mercado-Flores 2004] Mercado-Flores, Y.; Noriega-Reyes, Y.; Ramirez-Zavala, B.; Hernandez-Rodriguez, C.; Villa-Tanaca, L. Purification and characterization of aminopeptidase (pumAPE) from Ustilago maydis (2004), FEMS Microbiol. Lett., 234, 247-253.
[Foulon 2004] Foulon, T.; Cadel, S.; Piesse, C.; Cohen, P. Aminopeptidase B (2004), Handbook of Proteolytic Enzymes (Barrett, J. ; Rawlings, N. D. ; Woessner, J. F. , eds) Academic Press, 1, 328-332.
[Millership 2002] Millership, J.J.; Chappell, C.; Okhuysen, P.C.; Snowden, K.F. Characterization of aminopeptidase activity from three species of microsporidia: Encephalitozoon cuniculi, Encephalitozoon hellem, and Vittaforma corneae (2002), J. Parasitol., 88, 843-848.
[Ohishi 2005] Ohishi, K.; Yamamoto, T.; Tomofuji, T.; Tamaki, N.; Watanabe, T. Isolation and characterization of aminopeptidase from Capnocytophaga granulosa ATCC 51502 (2005), Oral Microbiol. Immunol., 20, 67-72.
[Cadel 2004] Cadel, S.; Piesse, C.; Gouzy-Darmon, C.; Cohen, P.; Foulon, T. Arginyl aminopeptidase (2004), Proteases in Biology and Disease (Hooper, N. M. ; Lendeckel, U. ) Springer, 2, 113-126.
[Bellemare 2008] Bellemare, A.; Vernoux, N.; Morisset, D.; Bourbonnais, Y. Human pre-elafin inhibits a Pseudomonas aeruginosa-secreted peptidase and prevents its proliferation in complex media (2008), Antimicrob. Agents Chemother., 52, 483-490.
[Hirose 2006] Hirose, J.; Ohsaki, T.; Nishimoto, N.; Matuoka, S.; Hiromoto, T.; Yoshida, T.; Minoura, T.; Iwamoto, H.; Fukasawa, K.M. Characterization of the metal-binding site in aminopeptidase B (2006), Biol. Pharm. Bull., 29, 2378-2382.
[Pham 2007] Pham, V.L.; Cadel, M.S.; Gouzy-Darmon, C.; Hanquez, C.; Beinfeld, M.C.; Nicolas, P.; Etchebest, C.; Foulon, T. Aminopeptidase B, a glucagon-processing enzyme: site directed mutagenesis of the Zn2+-binding motif and molecular modelling (2007), BMC Biochem., 8, 21.
[Hwang 2007] Hwang, S.R.; ONeill, A.; Bark, S.; Foulon, T.; Hook, V. Secretory vesicle aminopeptidase B related to neuropeptide processing: molecular identification and subcellular localization to enkephalin- and NPY-containing chromaffin granules (2007), J. Neurochem., 100, 1340-1350.
[Banegas 2006] Banegas, I.; Prieto, I.; Vives, F.; Alba, F.; de Gasparo, M.; Segarra, A.B.; Hermoso, F.; Duran, R.; Ramirez, M. Brain aminopeptidases and hypertension (2006), J. Renin Angiotensin Aldosterone Syst., 7, 129-134.
[Hui 2006] Hui, M.; Hui, K.S. A novel aminopeptidase with highest preference for lysine (2006), Neurochem. Res., 31, 95-102.
[Hwang 2008] Hwang, S.R.; Hook, V. Zinc regulation of aminopeptidase B involved in neuropeptide production (2008), FEBS Lett., 582, 2527-2531.
[Bogra 2009b] Bogra, P.; Singh, J.; Singh, H. Purification and characterization of aminopeptidase B from goat brain (2009), Process Biochem., 44, 776-780.
[Ogawa 2014] Ogawa, Y.; Ohnishi, A.; Goto, Y.; Sakuma, Y.; Watanabe, J.; Hattori, A.; Tsujimoto, M. Role of glutamine-169 in the substrate recognition of human aminopeptidase B (2014), Biochim. Biophys. Acta, 1840, 1872-1881.
[Cadel 2015] Cadel, S.; Darmon, C.; Pernier, J.; Herve, G.; Foulon, T. The M1 family of vertebrate aminopeptidases: Role of evolutionarily conserved tyrosines in the enzymatic mechanism of aminopeptidase B (2015), Biochimie, 109, 67-77.
[Ye 2012] Ye, M.; Wysocki, J.; Gonzalez-Pacheco, F.R.; Salem, M.; Evora, K.; Garcia-Halpin, L.; Poglitsch, M.; Schuster, M.; Batlle, D. Murine recombinant angiotensin-converting enzyme 2: effect on angiotensin II-dependent hypertension and distinctive angiotensin-converting enzyme 2 inhibitor characteristics on rodent and human angiotensin-converting enzyme 2 (2012), Hypertension, 60, 730-740.
[Cadel 2019] Cadel, S.; Darmon, C.; Desert, A.; Mahbouli, M.; Piesse, C.; Ghelis, T.; Lafont, R.; Foulon, T. The effects of curcumin, mangiferin, resveratrol and other natural plant products on aminopeptidase B activity (2019), Biochem. Biophys. Res. Commun., 512, 832-837 .
[Ohnishi 2015] Ohnishi, A.; Watanabe, J.; Ogawa, Y.; Goto, Y.; Hattori, A.; Tsujimoto, M. Involvement of phenylalanine 297 in the construction of the substrate pocket of human aminopeptidase B (2015), Biochemistry, 54, 6062-6070 .
[Zhang 2017] Zhang, F.; Wu, D.; Wang, G.; Hou, S.; Ou-Yang, P.; Huang, J.; Xu, X. Synthesis and biological evaluation of novel 1,2,3-benzotriazin-4-one derivatives as leukotriene A4 hydrolase aminopeptidase inhibitors (2017), Chin. Chem. Lett., 28, 1044-1048 .
[Lu 2017] Lu, W.; Yao, X.; Ouyang, P.; Dong, N.; Wu, D.; Jiang, X.; Wu, Z.; Zhang, C.; Xu, Z.; Tang, Y.; Zou, S.; Liu, M.; Li, J.; Zeng, M.; Lin, P.; Cheng, F.; Huang, J. Drug repurposing of histone deacetylase inhibitors that alleviate neutrophilic inflammation in acute lung injury and idiopathic pulmonary fibrosis via inhibiting leukotriene A4 hydrolase and blocking LTB4 biosynthesis (2017), J. Med. Chem., 60, 1817-1828 .